Reaction: NADH (MNXM10) + H(+) (MNXM1) + 15-oxo-(5Z,8Z,11Z,13E)-eicosatetraenoate (MNXM2458) = (15S)-hydroxy-(5Z,8Z,11Z,13E)-eicosatetraenoate (MNXM2059) + NAD(+) (MNXM8)
Mass and charge balanced.
Compounds:
- NADH (MNXM10; chebi:57945), C21H27N7O14P2, charge -2, SMILES NC(=O)C1=CN([C@@H]2O[C@H](COP(=O)([O-])OP(=O)([O-])OC[C@H]3O[C@@H](N4C=NC5=C4N=CN=C5N)[C@H](O)[C@@H]3O)[C@@H](O)[C@H]2O)C=CC1
- H(+) (MNXM1; mnx:PROTON), H, charge 1, SMILES [H+]
- 15-oxo-(5Z,8Z,11Z,13E)-eicosatetraenoate (MNXM2458; chebi:57410), C20H29O3, charge -1, SMILES CCCCCC(=O)/C=C/C=C\C/C=C\C/C=C\CCCC(=O)[O-]
- (15S)-hydroxy-(5Z,8Z,11Z,13E)-eicosatetraenoate (MNXM2059; chebi:57409), C20H31O3, charge -1, SMILES CCCCC[C@H](O)/C=C/C=C\C/C=C\C/C=C\CCCC(=O)[O-]
- NAD(+) (MNXM8; chebi:57540), C21H26N7O14P2, charge -1, SMILES NC(=O)C1=CC=C[N+]([C@@H]2O[C@H](COP(=O)([O-])OP(=O)([O-])OC[C@H]3O[C@@H](N4C=NC5=C4N=CN=C5N)[C@H](O)[C@@H]3O)[C@@H](O)[C@H]2O)=C1

The same reaction in each source database:
- KEGG: (15S)-15-Hydroxy-5,8,11-cis-13-trans-eicosatetraenoate + NAD+ <=> 15-OxoETE + NADH + H+
- Rhea: (15S)-hydroxy-(5Z,8Z,11Z,13E)-eicosatetraenoate + NAD(+) = 15-oxo-(5Z,8Z,11Z,13E)-eicosatetraenoate + NADH + H(+)
- ModelSEED: NAD + 15(S)-HETE = NADH + H+ + 15-OxoETE
- VMH: Nicotinamide adenine dinucleotide + 15S-Hydroxy-5Z,8Z,11Z,13E-Eicosatetraenoic Acid => h + Nicotinamide adenine dinucleotide - reduced + 15-KETE

Names: (15S)-15-hydroxy-5,8,11-cis-13-trans-icosatetraenoate:NAD+ 15-oxidoreductase; (15S)-15-Hydroxy-5,8,11-cis-13-trans-icosatetraenoate:NAD+ 15-oxidoreductase; (15S)-15-Hydroxy-5,8,11-cis-13-trans-icosatetraenoate:NAD+; (15S)-15-hydroxy-5,8,11-cis-13-trans-icosatetraenoate:NAD(P)+ 15-oxidoreductase; 15-hydroxyeicosatetraenoate dehydrogenase; 15-hydroxyicosatetraenoate dehydrogenase; 15-oxidoreductase; R04517
EC numbers: 1.1.1.232 (15-hydroxyicosatetraenoate dehydrogenase)
Source identifiers: KEGG R04517, Rhea 23260, ModelSEED rxn03112, VMH HMR_0990
MetaNetX MNXR108941
